Reaction: NADH + CO2 + intermediate-methylzymosterol-II = intermediate-methylzymosterol-I + NAD(+)
Not balanced or not checked.
Compounds:
- NADH (MNXM10; chebi:57945), C21H27N7O14P2, charge -2, SMILES NC(=O)C1=CN([C@@H]2O[C@H](COP(=O)([O-])OP(=O)([O-])OC[C@H]3O[C@@H](N4C=NC5=C4N=CN=C5N)[C@H](O)[C@@H]3O)[C@@H](O)[C@H]2O)C=CC1
- CO2 (MNXM13; chebi:16526), CO2, charge 0, SMILES O=C=O
- intermediate-methylzymosterol-II (MNXM730542; seedM:cpd15213)
- intermediate-methylzymosterol-I (MNXM732412; seedM:cpd15212)
- NAD(+) (MNXM8; chebi:57540), C21H26N7O14P2, charge -1, SMILES NC(=O)C1=CC=C[N+]([C@@H]2O[C@H](COP(=O)([O-])OP(=O)([O-])OC[C@H]3O[C@@H](N4C=NC5=C4N=CN=C5N)[C@H](O)[C@@H]3O)[C@@H](O)[C@H]2O)=C1

The same reaction in each source database:
- ModelSEED: NAD + intermediate-methylzymosterol-I = NADH + CO2 + intermediate-methylzymosterol-II

Names: C-3 sterol dehydrogenase (4-methylzymosterol); C3STDH1

Source identifiers: ModelSEED rxn09626
MetaNetX MNXR153124
